HK2 (hexokinase 2)
Homo sapiens, PhosphoSitePlus regulatory sites

Protein type: Carbohydrate Metabolism - amino sugar and nucleotide sugar; Carbohydrate Metabolism - fructose and mannose; Carbohydrate Metabolism - galactose; Carbohydrate Metabolism - glycolysis and gluconeogenesis; Carbohydrate Metabolism - starch and sucrose; EC 2.7.1.1; Kinase, other; Mitochondrial
UniProt: P52789

Modified sites with a known effect (4):
- K315 sumoylation: LILVKMAkEELLFGG | process: carcinogenesis, inhibited; cell growth, inhibited | note: SUMO-defective HK2 contributes to prostate cancer cell proliferation and tumorigenesis | PMID 33753739
- T473 phosphorylation: QHRARQKtLEHLQLS | domain Hexokinase_1 | function: protein stabilization; intracellular localization; enzymatic activity, induced | process: carcinogenesis, induced; autophagy, induced; cell motility, induced; cell growth, induced; apoptosis, inhibited | PMID 29985480; 31435020
- K492 sumoylation: LEVKRRMkVEMERGL | process: carcinogenesis, inhibited; cell growth, inhibited | note: SUMO-defective HK2 contributes to prostate cancer cell proliferation and tumorigenesis | PMID 33753739
- Y686 phosphorylation: GTGSNACyMEEMRNV | domain Hexokinase_2 | process: cell motility, induced | note: promote cell migration and invasion | PMID 28054552
